Organism: Pseudomonas aeruginosa PAO1
Location: Cytoplasmic
Specific function: protein binding

Protein: Fha1 (fha1, PA0081)